col6a4a (ZFIN:ZDB-GENE-041111-303)
GO-CAM causal activity model. Organism: Danio rerio.

Annotated activities:
- col6a4a acts causally upstream of or within muscle organ development [PMID 26362255]
- col6a4a acts causally upstream of or within axonogenesis [PMID 26362255]